MNXR193660: reaction in the MetaNetX namespace

Reaction: 3 GDP (MNXM1103285) + beta-D-Man-(1->2)-alpha-D-Man-(1->2)-alpha-D-Man-(1->3)-alpha-D-Man-(1->3)-alpha-D-Man-(1->3)-alpha-D-Man-(1->3)-alphaGlcNAc-PP-Und (MNXM1132729) + 3 H(+) (MNXM1) = 3 GDP-alpha-D-mannose (MNXM1104188) + alpha-D-mannosyl-(1->3)-alpha-D-mannosyl-(1->3)-alpha-D-mannosyl-(1->3)-N-acetyl-alpha-D-glucosaminyl-di-trans,octa-cis-undecaprenyl diphosphate (MNXM1372164)
Mass and charge balanced.
Compounds:
- GDP (MNXM1103285; chebi:58189), C10H12N5O11P2, charge -3, SMILES NC1=NC2=C(N=CN2[C@@H]2O[C@H](COP(=O)([O-])OP(=O)([O-])[O-])[C@@H](O)[C@H]2O)C(=O)N1
- beta-D-Man-(1->2)-alpha-D-Man-(1->2)-alpha-D-Man-(1->3)-alpha-D-Man-(1->3)-alpha-D-Man-(1->3)-alpha-D-Man-(1->3)-alphaGlcNAc-PP-Und (MNXM1132729; metacycM:CPD-24084), C99H163NO42P2, charge -2, SMILES CC(=O)N[C@H]1[C@@H](OP(=O)([O-])OP(=O)([O-])OC/C=C(/C)CC/C=C(/C)CC/C=C(/C)CC/C=C(/C)CC/C=C(/C)CC/C=C(/C)CC/C=C(/C)CC/C=C(/C)CC/C=C(\C)CC/C=C(\C)CCC=C(C)C)O[C@H](CO)[C@@H](O)[C@@H]1O[C@H]1O[C@H](CO)[C@@H](O)[C@H](O[C@H]2O[C@H](CO)[C@@H](O)[C@H](O[C@H]3O[C@H](CO)[C@@H](O)[C@H](O[C@H]4O[C@H](CO)[C@@H](O)[C@H](O)[C@@H]4O[C@H]4O[C@H](CO)[C@@H](O)[C@H](O)[C@@H]4O[C@@H]4O[C@H](CO)[C@@H](O)[C@H](O)[C@@H]4O)[C@@H]3O)[C@@H]2O)[C@@H]1O
- H(+) (MNXM1; mnx:PROTON), H, charge 1, SMILES [H+]
- GDP-alpha-D-mannose (MNXM1104188; chebi:57527), C16H23N5O16P2, charge -2, SMILES NC1=NC2=C(N=CN2[C@@H]2O[C@H](COP(=O)([O-])OP(=O)([O-])O[C@H]3O[C@H](CO)[C@@H](O)[C@H](O)[C@@H]3O)[C@@H](O)[C@H]2O)C(=O)N1
- alpha-D-mannosyl-(1->3)-alpha-D-mannosyl-(1->3)-alpha-D-mannosyl-(1->3)-N-acetyl-alpha-D-glucosaminyl-di-trans,octa-cis-undecaprenyl diphosphate (MNXM1372164; chebi:137169), C81H133NO27P2, charge -2, SMILES CC(=O)N[C@H]1[C@@H](OP(=O)([O-])OP(=O)([O-])OC/C=C(/C)CC/C=C(/C)CC/C=C(/C)CC/C=C(/C)CC/C=C(/C)CC/C=C(/C)CC/C=C(/C)CC/C=C(/C)CC/C=C(\C)CC/C=C(\C)CCC=C(C)C)O[C@H](CO)[C@@H](O)[C@@H]1O[C@H]1O[C@H](CO)[C@@H](O)[C@H](O[C@H]2O[C@H](CO)[C@@H](O)[C@H](O[C@H]3O[C@H](CO)[C@@H](O)[C@H](O)[C@@H]3O)[C@@H]2O)[C@@H]1O
EC numbers: 2.4.1

The same reaction in each source database:
- MetaCyc RXN-22101: 3 GDP-alpha-D-mannose + alpha-D-Man-(1->3)-alpha-D-Man-(1->3)-alpha-D-Man-(1->3)-alpha-D-GlcNAc-PP-Und => beta-D-Man-(1->2)-alpha-D-Man-(1->2)-alpha-D-Man-(1->3)-alpha-D-Man-(1->3)-alpha-D-Man-(1->3)-alpha-D-Man-(1->3)-alphaGlcNAc-PP-Und + 3 GDP + 3 H+
